EC 2.1.1.69: 5-hydroxyfuranocoumarin 5-O-methyltransferase (BRENDA)
Reaction: S-adenosyl-L-methionine + a 5-hydroxyfurocoumarin = S-adenosyl-L-homocysteine + a 5-methoxyfurocoumarin
Class: Transferases > Transferring one-carbon groups > Methyltransferases
Synonyms: bergaptol-5-O-methyltransferase, BMT, furanocoumarin 5-methyltransferase, furanocoumarin 5-O-methyltransferase, methyltransferase, bergaptol
KEGG pathways: Biosynthesis of secondary metabolites
MetaCyc pathways: linear furanocoumarin biosynthesis

Protein in Peucedanum praeruptorum: BMT (A0A166U5H3) [Zhao 2016, Zhao 2020]
Natural substrates and products in Peucedanum praeruptorum: S-adenosyl-L-methionine + bergaptol -> S-adenosyl-L-homocysteine + bergapten (the enzyme has rigid substrate affinity to bergaptol) [Zhao 2016]; S-adenosyl-L-methionine + a 5-hydroxyfurocoumarin -> S-adenosyl-L-homocysteine + a 5-methoxyfurocoumarin [Zhao 2020]; S-adenosyl-L-methionine + bergaptol -> S-adenosyl-L-homocysteine + bergapten [Zhao 2020]
Substrates and products in Peucedanum praeruptorum: the enzyme has no activity with xanthotol, (E)-2'-hydroxychalcone, (E)-3'-hydroxychalcone, caffeic acid, 4-hydroxycoumarin, 7-hydroxycoumarin,4,7-dihydroxycoumarin, 5,7-dihydroxyflavone, ferulic acid, and resveratrol [Zhao 2016]
Expression in Peucedanum praeruptorum: up-regulated (the enzyme expression can be induced by methyl jasmonate) [Zhao 2016]
Localisation in Peucedanum praeruptorum: cytoplasm [Zhao 2016]
Source tissue in Peucedanum praeruptorum: leaf (lowest expression) [Zhao 2016]; root (high expression) [Zhao 2016]; stem (low expression) [Zhao 2016]
Variants in Peucedanum praeruptorum: D226A (the mutant is almost inactive) [Zhao 2016]; F171A (the mutant is almost inactive) [Zhao 2016]; G203A (the mutant shows about 75% of wild type activity) [Zhao 2016]; H264A (the mutant is almost inactive) [Zhao 2016]; L312A (the mutant is almost inactive) [Zhao 2016]; M175A (the mutant is almost inactive) [Zhao 2016]; M316A (the mutant shows about 70% of wild type activity) [Zhao 2016]; Y319A (the mutant shows about 60% of wild type activity) [Zhao 2016]; I157F/V320I (the mutant shows about 4fold increased activity compared to the wild type enzyme) [Zhao 2020]; I157H (the mutant shows strongly reduced activity compared to the wild type enzyme) [Zhao 2020]; I157Y (the mutant shows about 2.4fold increased activity compared to the wild type enzyme) [Zhao 2020]; I157Y/S265F/V315N (the mutant shows severely reduced activity compared to the wild type enzyme) [Zhao 2020]; I157Y/S265N (the mutant shows about 1.5fold increased activity compared to the wild type enzyme) [Zhao 2020]; L122F (the mutant shows reduced activity compared to the wild type enzyme) [Zhao 2020]; L122H (the mutant shows severely reduced activity compared to the wild type enzyme) [Zhao 2020]; L122H/W261H (the mutant shows reduced severely activity compared to the wild type enzyme) [Zhao 2020]; L122H/W261H/H126F (the mutant shows severely reduced activity compared to the wild type enzyme) [Zhao 2020]; L122H/W261H/H126W (the mutant shows severely reduced activity compared to the wild type enzyme) [Zhao 2020]; L122R (inactive) [Zhao 2020]; M175Y/M316W (inactive) [Zhao 2020]; S265H/V315N (inactive) [Zhao 2020]; S265I (the mutant shows about 2.5fold increased activity compared to the wild type enzyme) [Zhao 2020]; S265N (the mutant shows about 1.9fold increased activity compared to the wild type enzyme) [Zhao 2020]; V315F (the mutant shows severely reduced activity compared to the wild type enzyme) [Zhao 2020]; V320I (high-catalytic activity mutant with about 8.5fold increased activity compared to the wild type enzyme) [Zhao 2020]; V320Y (the mutant shows reduced activity compared to the wild type enzyme) [Zhao 2020]; W261H (the mutant shows about 1.9fold increased activity compared to the wild type enzyme) [Zhao 2020]; W261K/M316Y (inactive) [Zhao 2020]; W261L (the mutant shows slightly reduced activity compared to the wild type enzyme) [Zhao 2020]; Y319F (the mutant shows about 5fold increased activity compared to the wild type enzyme) [Zhao 2020]; Y319R (inactive) [Zhao 2020]
Subunits in Peucedanum praeruptorum: x * 39000, calculated from amino acid sequence [Zhao 2016]; homodimer [Zhao 2020]
pI in Peucedanum praeruptorum: 5.6 (calculated from amino acid sequence and estimated by SDS-PAGE) [Zhao 2016]
Crystal structure in Peucedanum praeruptorum: in complex with S-adenosyl-L-homocysteine and bergaptol [Zhao 2020]
Cloning in Peucedanum praeruptorum: expressed in Escherichia coli BL21(DE3) cells [Zhao 2016, Zhao 2020]
Purification in Peucedanum praeruptorum: ammonium sulfate precipitation and Ni-NTA column chromatography [Zhao 2016]; glutathione S-transferase-conjugated affinity resin column chromatography [Zhao 2020]
Names used in Peucedanum praeruptorum: bergaptol O-methyltransferase [Zhao 2016, Zhao 2020]; BMT [Zhao 2016, Zhao 2020]

Protein in Petroselinum crispum: studied in [Hauffe 1986, Dangl 1987, Knogge 1987, Wu 1992, Jahnen 1988, Reinold 1997]
Natural substrates and products in Petroselinum crispum: S-adenosyl-L-methionine + bergaptol -> ? (final methylation in the biosynthesis of the furanocoumarin bergapten) [Hauffe 1986]; S-adenosyl-L-methionine + bergaptol -> ? (part of plant/pathogen interaction, enzyme of the furanocoumarin pathway) [Knogge 1987]; S-adenosyl-L-methionine + bergaptol -> ? (late enzyme of the furanocoumarin pathway) [Wu 1992]
Substrates and products in Petroselinum crispum: S-adenosyl-L-methionine + 5,7-dihydroxycoumarin -> S-adenosyl-L-homocysteine + citropten (6% of the activity with bergaptol) [Hauffe 1986]; S-adenosyl-L-methionine + 5,8-dihydroxypsoralen -> S-adenosyl-L-homocysteine + ? (2.6% of the activity with bergaptol) [Hauffe 1986]; S-adenosyl-L-methionine + 5-hydroxyxanthotoxin -> S-adenosyl-L-homocysteine + isopimpinellin (best substrate) [Hauffe 1986]; S-adenosyl-L-methionine + bergaptol -> S-adenosyl-L-homocysteine + bergapten [Hauffe 1986, Dangl 1987, Knogge 1987, Wu 1992, Jahnen 1988, Reinold 1997]
KM in Petroselinum crispum: 0.001 mM for 5-hydroxyxanthotoxin [Hauffe 1986]; 0.0031 mM for S-adenosyl-L-methionine (reaction with bergaptol or 5-hydroxyxanthotoxin) [Hauffe 1986]; 0.004 mM for bergaptol [Hauffe 1986]
Specific activity in Petroselinum crispum: 0.041 µmol/min/mg [Hauffe 1986]
Localisation in Petroselinum crispum: protoplast (activated by UV-light or fungal elicitor) [Dangl 1987]
Source tissue in Petroselinum crispum: cell suspension culture (from leaf petiols, cells activated by an elicitor from Phytophtora megasperma, no activity in untreated cells) [Hauffe 1986]; cell suspension culture [Dangl 1987]; cell suspension culture (uninfected cells from cotyledons) [Knogge 1987]; cotyledon (activity decreases from high activity in young cotyledons, where it is assumed to participate in flavonoid biosynthesis, to low activity at late stages of cotyledon development) [Knogge 1987]; leaf (in young leaf the enzyme is active exclusively in the epithelial cells of oil ducts) [Wu 1992, Jahnen 1988]; mesophyll (very young leaf buds) [Jahnen 1988]; anther (tapetum and pollen) [Reinold 1997]; disc (epidermis, subepidermal cells and oil duct epithelial cells) [Reinold 1997]; leaf (vascular bundle, oil duct epithelial cells and pallisade parenchyma of young and old leaves) [Reinold 1997]; ovary (oil duct epithelial cells, ovule and funiculus) [Reinold 1997]; stem (vascular bundle, oil duct epithelial cells and collenchymatic parenchyma) [Reinold 1997]
Subunits in Petroselinum crispum: dimer (2 * 36000, SDS-PAGE) [Hauffe 1986]
Molecular weight in Petroselinum crispum: 36000 Da (2 * 36000, SDS-PAGE) [Hauffe 1986]; 73000 Da (gel filtration) [Hauffe 1986]
pH optimum in Petroselinum crispum: 8-8.5 [Hauffe 1986]
pH range in Petroselinum crispum: 6.5-9.3 (pH 6.5: about 30% of maximal activity, pH 9.3: about 45% of maximal activity) [Hauffe 1986]
pH stability in Petroselinum crispum: 5 (below: inactivation within 30 min) [Hauffe 1986]
Stability in Petroselinum crispum: 2-mercaptoethanol stabilizes during purification and storage [Hauffe 1986]
Storage in Petroselinum crispum: -20 C, stable for 20 days in 50% v/v glycerol [Hauffe 1986]

Protein in Ruta graveolens: studied in [Sharma 1979a, Thompson 1978, Sharma 1979b]
Natural substrates and products in Ruta graveolens: S-adenosyl-L-methionine + bergaptol -> S-adenosyl-L-homocysteine + bergapten (furanocoumarinbiosynthesis) [Sharma 1979a, Thompson 1978, Sharma 1979b]
Substrates and products in Ruta graveolens: no activity against xanthoxol [Sharma 1979a]; S-adenosyl-L-methionine + 5-hydroxyxanthotoxin -> S-adenosyl-L-homocysteine + isopimpinellin [Sharma 1979a, Thompson 1978, Sharma 1979b]; S-adenosyl-L-methionine + bergaptol -> S-adenosyl-L-homocysteine + bergapten [Sharma 1979a, Thompson 1978, Sharma 1979b]; activity against phenol, resorcinol, phloroglucinol, 3-hydroxy-4-methoxybenzaldehyde, 2-hydroxybenzoic acid, 3-hydroxybenzoic acid, 2-hydroxyphenylacetic acid, 3-hydroxycinnamic acid, and quercetin-7,4'-dimethyl ether lower than 10% of the activity observed with bergaptol as substrate [Thompson 1978]; S-adenosyl-L-methionine + caffeic acid -> S-adenosyl-L-homocysteine + ? [Thompson 1978]
Cofactors in Ruta graveolens: S-adenosyl-L-methionine [Sharma 1979a]
Inhibitors (-) in Ruta graveolens: Co2+ [Thompson 1978]; Cu2+ [Thompson 1978]; Fe2+ [Thompson 1978]; kinetin (strong inhibition) [Thompson 1978]; Mg2+ (slightly inhibits the O-methylation of bergaptol) [Thompson 1978]; Ni2+ [Thompson 1978]; p-chloromercuribenzoic acid [Thompson 1978]; Zn2+ [Thompson 1978]
Specific activity in Ruta graveolens: 0.000375 µmol/min/mg [Sharma 1979a]; 0.000029 µmol/min/mg (bergaptol) [Thompson 1978]; 0.000056 µmol/min/mg (5-hydroxyxanthotoxin) [Thompson 1978]
Source tissue in Ruta graveolens: leaf (sterile leaf cell culture) [Thompson 1978]; shoot (young shoots of field-grown plants) [Thompson 1978]; cell culture [Sharma 1979b]
Molecular weight in Ruta graveolens: 110000 Da (gel filtration) [Thompson 1978]
pH optimum in Ruta graveolens: 7.3-8 [Thompson 1978]; 8.5-9 (5-hydroxyanthotoxin as substrate) [Thompson 1978]
Storage in Ruta graveolens: -20°C, stored and refrozen, activity against bergaptol is essentially unchanged after 18 days and is still 65% of the initial value after 34 days [Thompson 1978]; 0°C, stored below undesalted, 40% loss of activity after 5 weeks [Thompson 1978]
Purification in Ruta graveolens: partial [Sharma 1979a]

Substrates and products in Angelica dahurica: S-adenosyl-L-methionine + bergaptol -> S-adenosyl-L-homocysteine + bergapten [Lo 2012]
Metals and ions in Angelica dahurica: the enzyme does not require a divalent cation for activity [Lo 2012]
Inhibitors (-) in Angelica dahurica: Co2+ severe inhibition at 1.5 mM [Lo 2012]; Cu2+ severe inhibition at 0.1 mM, complete inhibition at 1.5 mM [Lo 2012]; Fe2+ and Zn2+ only slightly affect enzyme activity at 0.1 mM. The addition of Mn2+, Fe3+, and Ca2+ barely affects enzyme catalytic activity. The enzyme is not inhibited by EDTA [Lo 2012]; Ni2+ severe inhibition at 0.1 mM, complete inhibition at 1.5 mM [Lo 2012]
Source tissue in Angelica dahurica: root [Lo 2012]
Subunits in Angelica dahurica: x * 39000, calculated from amino acid sequence and estimated from SDS-PAGE [Lo 2012]
Molecular weight in Angelica dahurica: 39000 x * 39000, calculated from amino acid sequence and estimated from SDS-PAGE [Lo 2012]
Temperature optimum in Angelica dahurica: 35 [Lo 2012]
Cloning in Angelica dahurica: His-tagged enzyme is expressed in Escherichia coli [Lo 2012]
Purification in Angelica dahurica: partially purified by ammonium sulfate precipitation [Lo 2012]
Names used in Angelica dahurica: bergaptol-5-O-methyltransferase [Lo 2012]; BMT [Lo 2012]
KM (mM) in Angelica dahurica: 0.56 bergaptol recombinant enzyme, at pH 7.5, at 35°C [Lo 2012]; 10.68 S-adenosyl-L-methionine recombinant enzyme, at pH 7.5, at 35°C [Lo 2012]
Temperature Range [°C] in Angelica dahurica: 16 42 [Lo 2012]
pH Optimum in Angelica dahurica: 7.5 in potassium phosphate buffer [Lo 2012]
pH Range in Angelica dahurica: 6.5 9 [Lo 2012]

Protein in Ammi majus: BMT (Q6T1F6) [Hehmann 2004]
Substrates and products in Ammi majus: less than 1% activity, compared to bergaptol, with substrates caffeate, 5-hydroxyferulate, caffeic acid methyl ester, caffeoyl coenzyme A, 3-(3,4-dihydroxyphenyl)propionate, esculetin, daphnetin [Hehmann 2004]; S-adenosyl-L-methionine + bergaptol -> ? [Hehmann 2004]
Inhibitors (-) in Ammi majus: Co2+ (1.5 mM, 21% inhibition) [Hehmann 2004]; Cu2+ (1.5 mM, 100% inhibition) [Hehmann 2004]; Ni2+ (1.5 mM, 47% inhibition) [Hehmann 2004]
KM in Ammi majus: 0.0028 mM for bergaptol (42°C, pH 8.0) [Hehmann 2004]; 0.0065 mM for S-adenosyl-L-methionine (42°C, pH 8.0) [Hehmann 2004]
Subunits in Ammi majus: x * 38700, calculated [Hehmann 2004]
Molecular weight in Ammi majus: 38700 Da (x * 38700, calculated) [Hehmann 2004]
pH optimum in Ammi majus: 8 [Hehmann 2004]
pH range in Ammi majus: 6.5-9 [Hehmann 2004]
Temperature optimum in Ammi majus: 42 °C [Hehmann 2004]
Temperature range in Ammi majus: 38-44 °C [Hehmann 2004]
Cloning in Ammi majus: from dark-grown plants [Hehmann 2004]

Protein in Heracleum maximum: Michx. [Thompson 1978]
Substrates and products in Heracleum maximum: S-adenosyl-L-methionine + 5-hydroxyxanthotoxin -> S-adenosyl-L-homocysteine + isopimpinellin [Thompson 1978]; S-adenosyl-L-methionine + bergaptol -> S-adenosyl-L-homocysteine + bergapten [Thompson 1978]
Source tissue in Heracleum maximum: leaf [Thompson 1978]

Protein in Heracleum maximum Michx.: Michx. [Thompson 1978]
Substrates and products in Heracleum maximum Michx.: S-adenosyl-L-methionine + 5-hydroxyxanthotoxin -> S-adenosyl-L-homocysteine + isopimpinellin [Thompson 1978]; S-adenosyl-L-methionine + bergaptol -> S-adenosyl-L-homocysteine + bergapten [Thompson 1978]

pI in unnamed organism: Angelica dahurica calculated from amino acid sequence 5.9 [Lo 2012]
Organism in unnamed organism: Angelica dahurica J9PHM5 Bai Zhi [Lo 2012]

References:
[Sharma 1979a] Sharma, S.K.; Garrett, J.M.; Brown, S.A. Separation of the S-adenosylmethionine: 5-and 8-hydroxyfuranocoumarin O-methyltransferases of Ruta graveolens L. by general ligand affinity chromatography (1979), Z. Naturforsch. C, 34, 387-391.
[Thompson 1978] Thompson, H.J.; Sharma, S.K.; Brown, S.A. O-Methyltransferases of furanocoumarin biosynthesis (1978), Arch. Biochem. Biophys., 188, 272-281.
[Sharma 1979b] Sharma, S.K.; Brown, S.A. Affinity chromatography of Ruta graveolens L. O-methyltransferases. Studies demonstrating the potential of the technique in the mechanistic investigation of O-methyltransferases (1979), Can. J. Biochem., 57, 986-995.
[Hauffe 1986] Hauffe, K.D.; Hahlbrock, K.; Scheel, D. Elicitor-stimulated furanocoumarin biosynthesis in cultured parsley cells: S-adenosyl-L-methionine:bergaptol and S-adenosyl-L-methionine:xanthotoxol O-methyltransferase (1986), Z. Naturforsch. C, 41, 228-239.
[Dangl 1987] Dangl, J.L.; Hauffe, K.D.; Lipphardt, S.; Hahlbrock, K.; Scheel, D. Parsley protoplasts retain differential responsiveness to u.v. light and fungal elicitor (1987), EMBO J., 6, 2551-2556.
[Knogge 1987] Knogge, W.; Kombrink, E.; Schmelzer, E.; Hahlbrock, K. Occurence of phytoalexins and other putative defense-related substances in uninfected parsley plants (1987), Planta, 171, 279-287.
[Wu 1992] Wu, S.C.; Hahlbrock, K. In situ localization of phenylpropanoid-related gene expression in different tissues of light- and dark-grown parsley seedlings (1992), Z. Naturforsch. C, 47, 591-600.
[Jahnen 1988] Jahnen, W.; Hahlbrock, K. Differential regulation and tissue specific distribution of enzymes of phenylpropanoid pathways in developing parsley seedlings (1988), Planta, 173, 453-458.
[Reinold 1997] Reinold, S.; Hahlbrock, K. In situ localization of phenylpropanoid biosynthetic mRNAs and proteins in parsley (Petroselinum crispum) (1997), Bot. Acta, 110, 431-443.
[Hehmann 2004] Hehmann, M.; Lukacin, R.; Ekiert, H.; Matern, U. Furanocoumarin biosynthesis in Ammi majus L. Cloning of bergaptol O-methyltransferase (2004), Eur. J. Biochem., 271, 932-940.
[Lo 2012] Lo, S.; Chung, P.; Wang, C. Molecular cloning and functional analysis of bergaptol-O-methyltransferase from Angelica dahurica (Bai Zhi) and using it to efficiently produce bergapten in E. coli (2012), Bot. Stud., 53, 197-206.
[Zhao 2016] Zhao, Y.; Wang, N.; Zeng, Z.; Xu, S.; Huang, C.; Wang, W.; Liu, T.; Luo, J.; Kong, L. Cloning, functional characterization, and catalytic mechanism of a bergaptol O-methyltransferase from Peucedanum praeruptorum Dunn (2016), Front. Plant Sci., 7, 722 .
[Zhao 2020] Zhao, Y.; Wang, N.; Wu, H.; Zhou, Y.; Huang, C.; Luo, J.; Zeng, Z.; Kong, L. Structure-based tailoring of the first coumarins-specific bergaptol O-methyltransferase to synthesize bergapten for depigmentation disorder treatment (2020), J. Adv. Res., 21, 57-64 .